Pathway figure: Highly Divergent Methyltransferases Catalyze a Conserved Reaction in Tocopherol and Plastoquinone Synthesis in Cyanobacteria and Photosynthetic Eukaryotes
Paper: Highly Divergent Methyltransferases Catalyze a Conserved Reaction in Tocopherol and Plastoquinone Synthesis in Cyanobacteria and Photosynthetic Eukaryotes. Zigang Cheng, et al. Plant Cell. 2003 Oct;15(10):2343-2356. PMC197300, Figure 1

Caption: The Tocopherol Biosynthetic Pathway in Plants and Cyanobacteria and the PQ Biosynthetic Pathway in Plants.Boldface arrows represent the steps leading to α-tocopherol, the most abundant tocopherol produced in wild-type Arabidopsis leaves and Synechocystis sp PCC6803. DMPBQ, 2,3-dimethyl-5-phytyl-1,4-benzoquinone; HGA, homogentisic acid; HPP, p-hydroxyphenylpyruvate; MPBQ, 2-methyl-6-phytyl-1,4-benzoquinone; MSBQ, 2-methyl-6-solanyl-1,4-benzoquinone; phytyl-DP, phytyldiphosphate; SAM, S-adenosylmethionine; solanyl-DP, solanyldiphosphate. Enzymes are indicated by circled numbers: 1, HPP dioxygenase (HPPD); 2, homogentisate phytyltransferase (HPT); 3, homogentisate solanyltransferase (HST); 4, MPBQ/MSBQ methyltransferase; 5, tocopherol cyclase (TC); and 6, γ-tocopherol methyltransferase (γ-TMT).
